EC 2.3.1.255: N-terminal amino-acid Nalpha-acetyltransferase NatA (BRENDA) (part 1 of 4)
Reaction: acetyl-CoA + an N-terminal-glycyl-[protein] = an N-terminal-Nalpha-acetyl-glycyl-[protein] + CoA
Class: Transferases > Acyltransferases > Transferring groups other than aminoacyl groups
Synonyms: ARD homolog a, ARD1, ARD1-NAT1 Nalpha-acetyltransferase, ARD1131, ARD1198, ARD1225, ARD1235, Ard1b, ARD1p, ARD2, arrest defective 1, arrest-defective protein 1, arrest-defective protein 1 homologue, AtNAA10, daf-31, DXS707, EC 2.3.1.88, hARD1, hNaa10, hNaa15, hNaa16p, hNat2, More, MtRimI, MUSE6, N(alpha)-acetyltransferase 10, N-alpha-acetyltransferase, N-alpha-acetyltransferase 10, N-alpha-acetyltransferase 11, N-alpha-acetyltransferase 15, N-terminal acetyltransferase, N-terminal acetyltransferase 10, N-terminal acetyltransferase A, N-terminal protein acetyltransferase, NAA10, NAA10-NAA15, NAA10-NAA15 complex, NAA10-NAA15 protein complex, NAA10/ARD1, NAA11, NAA15, Nalpha-acetyltransferase, Nalpha-acetyltransferase 10, NAT, NAT1, NatA, NatA acetyltransferase, NatA Nalpha-terminal acetyltransferase, NatA protein complex, NatA protein Nalpha-terminal-acetyltransferase complex, RimI, RimI acetyltransferase, Rv3420c, SCNaa15, ScNatA, SpNaa10, SpNaa15, SSO0209, Ta0058, Ta1140, TbARD1, TcNatA, TE2, vnc, yNaa10, yNaa15, zNaa10
MetaCyc pathways: Ac/N-end rule pathway

Protein in Homo sapiens: studied in [Arnesen 2009, Arnesen 2010, Magin 2016, Arnesen 2008]; ARD1A (Q6P4J0) [Seo 2015]; NAA10 (P41227) [Kim 2006, Doerfel 2015, Myklebust 2015, Chien 2018, BRENDA reference 756642, Lee 2018, Vo 2020, Xu 2016]; NAA10 (P41227), NAA15 (Q9BXJ9) (subunits Naa10 and Naa15 of NatA enzyme complex) [McTiernan 2018, Ree 2019]; NAA10 (P41227), NAA15 (Q9BXJ9) (NatA subunits Naa10 and Naa15) [Deng 2020, Lyon 2019]; NAA15 (Q9BXJ9) (auxiliary subunit NAA15) [Medne 2021]; NAA10 (P41227) (catalytic subunit NAA10) [McTiernan 2021]; NAA10 (P41227), NAA15 (Q9BXJ9) (P41227 i.e. catalytic subunit NAA10, Q9BXJ9 i.e. auxiliary subunit NAA15) [McTiernan 2022, Van Damme 2021]
Natural substrates and products in Homo sapiens: acetyl-CoA + peptide -> Nalpha-acetylpeptide + CoA [Arnesen 2009]; acetyl-CoA + PCNP protein -> CoA + Nalpha-acetyl-PCNP protein (i.e. PEST proteolytic signal-containing nuclear protein) [Arnesen 2010]; acetyl-CoA + peptide -> CoA + Nalpha-acetylpeptide [Arnesen 2010]; endogenous HYPK, a Huntingtin (Htt)-interacting protein, is a stable interactor of NatA, the C terminus of hNaa15p of NatA specifically interacts directly with HYPK, no interaction with hNaa25p of hNatB and hNaa35p of hNatC [Arnesen 2010]; acetyl-CoA + an N-terminal-glycyl-[protein] -> an N-terminal-Nalpha-acetyl-glycyl-[protein] + CoA [Magin 2016]; acetyl-CoA + an N-terminal-L-alanyl-[protein] -> an N-terminal-Nalpha-acetyl-L-alanyl-[protein] + CoA [Magin 2016]; acetyl-CoA + an N-terminal-L-cysteinyl-[protein] -> an N-terminal-Nalpha-acetyl-L-cysteinyl-[protein] + CoA [Magin 2016]; acetyl-CoA + an N-terminal-L-seryl-[protein] -> an N-terminal-Nalpha-acetyl-L-seryl-[protein] + CoA [Magin 2016]; acetyl-CoA + an N-terminal-L-threonyl-[protein] -> an N-terminal-Nalpha-acetyl-L-threonyl-[protein] + CoA [Magin 2016]; acetyl-CoA + an N-terminal-L-valyl-[protein] -> an N-terminal-Nalpha-acetyl-L-valyl-[protein] + CoA [Magin 2016]; acetyl-CoA + beta-catenin -> ? [Arnesen 2008]; acetyl-CoA + an N-terminal-amino acid-[protein] -> an N-terminal-Nalpha-acetyl-amino acid-[protein] + CoA [Vo 2020]
Substrates and products in Homo sapiens: acetyl-CoA + ACTH peptide -> CoA + ? (17 amino acids are identical to the adrenocorticotropin (ACTH) peptide sequence, the ACTH-derived lysines are replaced by arginines to minimize any potential interference by Nalpha-acetylation) [Arnesen 2010]; acetyl-CoA + SESSSKSRWGRPVGRRRRPVRVYP -> CoA + Ac-SESSSKSRWGRPVGRRRRPVRVYP (high-mobility-group protein A1 sequence) [Arnesen 2010]; enzyme variant ARD1131 has no autoacetylation activity [Seo 2015]; acetyl-CoA + actin -> ? [Magin 2016]; acetyl-CoA + MLCK -> ? [Magin 2016]; acetyl-CoA + MSRA -> ? [Magin 2016]; acetyl-CoA + QVATYHRAIKVTVDGPRW -> ? [Magin 2016]; acetyl-CoA + RKEQTPVAAKHHVNGNRTVW -> ? [Magin 2016]; acetyl-CoA + TVHEKKSSRKSEYLLPVAW -> ? [Magin 2016]; acetyl-CoA + [Runx2] -> [Runx2]-N-terminal-N6-acetyl-L-lysine + CoA [Magin 2016]; N-terminal acetyltransferase Naa10/ARD1 does not acetylate lysine residues [Magin 2016]; Naa10 undergoes autoacetylation at lysine K136 [Doerfel 2015]; substrates are SESS24 or EEEI24. The ability of NAA10-V111G to acetylate the acidic N-termini EEEI24 is highly reduced compared to wild-type enzyme [McTiernan 2018]; acetyl-CoA + N-terminal L-aspartyl-[DDIAALRWGRPVGRRRRPVRVYP] -> CoA + H+ + N-terminal Nalpha-acetyl-L-aspartyl-[DDIAALRWGRPVGRRRRPVRVYP] [Ree 2019]; acetyl-CoA + N-terminal L-glutamyl-[EEIAALRWGRPVGRRRRPVRVYP] -> CoA + H+ + N-terminal Nalpha-acetyl-L-glutamyl-[EEIAALRWGRPVGRRRRPVRVYP] [Ree 2019]; acetyl-CoA + N-terminal L-methionyl-[LGPEGGRWGRPVGRRRRPVRVYP] -> CoA + H+ + N-terminal Nalpha-acetyl-L-methionyl-[LGPEGGRWGRPVGRRRRPVRVYP] [Ree 2019]; acetyl-CoA + N-terminal L-seryl-[ESSSKSRWGRPVGRRRRPVRVYP] -> CoA + H+ + N-terminal Nalpha-acetyl-L-seryl-[ESSSKSRWGRPVGRRRRPVRVYP] [Ree 2019]; acetyl-CoA + N-terminal L-methionyl-[MMP2] -> CoA + H+ + N-terminal Nalpha-acetyl-L-methionyl-[MMP2] (matrix metalloproteinase-2, MMP2, with sequence MEALMAR) [Chien 2018]; no activity with an MMP2 mutated at the acetylytion site of Naa10 [Chien 2018]; acetyl-CoA + N-terminal L-aspartyl-[DDIAALRWGRPVGRRRRPVRVYP] -> CoA + H+ + N-terminal Nalpha-acetyl-L-aspartyl-[DDDIAALRWGRPVGRRRRPVRVYP] [Lee 2018]; acetyl-CoA + N-terminal L-glutamyl-[EEIAALRWGRPVGRRRRPVRVYP] -> CoA + H+ + N-terminal Nalpha-acetyl-L-glutamyl-[EEEIAALRWGRPVGRRRRPVRVYP] [Lee 2018]; acetyl-CoA + N-terminal L-methionyl-[LGPEGGRWGRPVGRRRRPVRVYP] -> CoA + H+ + N-terminal Nalpha-acetyl-L-methionyl-[MLGPEGGRWGRPVGRRRRPVRVYP] [Lee 2018]; acetyl-CoA + N-terminal L-seryl-[ESSSKSRWGRPVGRRRRPVRVYP] -> CoA + H+ + N-terminal Nalpha-acetyl-L-seryl-[SESSSKSRWGRPVGRRRRPVRVYP] [Lee 2018]
Substrates and products in Homo sapiens: acetyl-CoA + N-terminal L-aspartyl-[DDIAALRWGRPVGRRRRPVRVYP] => CoA + H+ + N-terminal Nalpha-acetyl-L-aspartyl-[DDIAALRWGRPVGRRRRPVRVYP] [Vo 2020]; acetyl-CoA + N-terminal L-glutamyl-[EEIAALRWGRPVGRRRRPVRVYP] => CoA + H+ + N-terminal Nalpha-acetyl-L-glutamyl-[EEIAALRWGRPVGRRRRPVRVYP] [Vo 2020]; lysine acetyltransferase (KAT) activity of recombinant human ARD1/NAA10, overview. Arrest defective 1 (ARD1) is the only enzyme known so far to exhibit both N-terminal acetyltransferase (NAT) and N-terminal lysine acetyltransferase (KAT) activities. Only the monomeric rhARD1/NAA10 form, but not by the oligomeric form, can acetylate lysine residues of substrate proteins [Vo 2020]; recombinant hARD1/NAA10 exhibits KAT activity, which disappears soon in vitro due to enzyme oligomerization, which results in the loss of KAT activity. While oligomeric recombinant hARD1/NAA10 loses its ability for lysine acetylation, its monomeric form clearly exhibits lysine acetylation activity in vitro. Assay optimization, under optimal conditions, hARD1/NAA10 retains its KAT activity, overview [Vo 2020]; acetyl-CoA + N-terminal L-seryl-[ESSSKSRWGRPVGRRRRPVRVYP] -> CoA + H+ + N-terminal Nalpha-acetyl-L-seryl-[ESSSKSRWGRPVGRRRRPVRVYP] (substrate SESS) [Deng 2020]; N-terminal acetylation (NTA) is an irreversible protein modification [Lyon 2019]; acetyl-CoA + EEEI24 -> CoA + ? (monomeric NAA10 substrate) [McTiernan 2021]; acetyl-CoA + SESS24 -> CoA + ? (NatA substrate) [McTiernan 2021]
Cofactors in Homo sapiens: acetyl-CoA [Arnesen 2009, Arnesen 2010, McTiernan 2018, Ree 2019, Chien 2018, BRENDA reference 756642, Lee 2018, Vo 2020, Xu 2016, Lyon 2019]
Inhibitors (-) in Homo sapiens: siRNA [Arnesen 2009]; hNAA50 (UniProt ID Q9GZZ1, HYPK and hNAA50 can bind to hNatA simultaneously to form a tetrameric hNatE/HYPK complex. NAA50 and HYPK exhibit negative cooperative binding to NAA15 in vitro and in human cells by inducing NAA15 shifts in opposing directions. hNAA50 and HYPK inhibit hNatA activity, and HYPK is dominant) [Deng 2020]; HYPK (UniProt ID Q9NX55, a protein with intrinsic NAA10 catalytic subunit inhibitory activity. HYPK and hNAA50 can bind to hNatA simultaneously to form a tetrameric hNatE/HYPK complex. NAA50 and HYPK exhibit negative cooperative binding to NAA15 in vitro and in human cells by inducing NAA15 shifts in opposing directions. hNAA50 and HYPK inhibit hNatA activity, and HYPK is dominant) [Deng 2020]
Function in Homo sapiens: physiological function (enzyme variant ARD1131 has no influence on cyclin D1 expression and cell growth) [Seo 2015]; metabolism (ARD1 variants have different effects on hypoxia-inducible factor-1alpha stability and acetylation) [Kim 2006]; malfunction (knockdown of acetyltransferase ARD1 significantly reduces the growth rate of human cancer cell lines. Furthermore, ARD1 knockdown induces apoptosis or sensitizes cells to drug induced apoptosis. Enzyme knockdown reduces the transcriptional activity of the beta-Catenin/TCF4 complex, downregulating cyclin D1 and thereby promoting G1-arrest and inhibition of cell proliferation of lung cancer cells) [Arnesen 2008]; physiological function (the enzyme acts in complex with the NATH protein and catalyzes cotranslational acetylation of protein N-termini) [Arnesen 2008]; malfunction (knockdown of Naa10 in HeLa cells leads to apoptosis and sensitizes cells for daunorubicin-induced apoptosis) [Doerfel 2015]; metabolism (Naa10 activates and/or amplifies the transcriptional activity of beta-catenin/TCF transcriptional activity thereby stimulating cyclin D1 and c-Myc expression leading to inhibition of p21WAF1/CIP1 and promoting the G1/S cell cycle transition. Naa10 is essential for the activation of caspase-2/-3/-7 and -9 in HeLa cells after doxorubicin stimulation) [Doerfel 2015]; malfunction (mutations in N-terminal acetyltransferase Naa10 are the cause of Ogden Syndrome) [Myklebust 2015]; malfunction (NAA10 variants have been found in patients with an X-linked developmental disorder called Ogden syndrome in its most severe form and, in other familial or de novo cases, with variable degrees of syndromic intellectual disability (ID) affecting both sexes. The mutant NAA10-V111G has a reduced stability and 85% reduced monomeric catalytic activity, while catalytic NatA function remains unaltered. The syndromic cases may also require a degree of compromised NatA function. The Naa10-V111G phenotype shows mild/moderate non-syndromic intellectual disability, and delayed motor and language development, but normal behavior without autistic traits. The blood leukocyte X-inactivation pattern is within normal range (80/20)) [McTiernan 2018]; NatA homology modeling. Residue V111 is located towards the end of the beta5 strand, and a valine in this position is highly conserved in NAA10 homologues as well as in several other NAT catalytic subunits for which crystal structures have been solved. The side chain of V111 is forming a hydrophobic pocket together with Y145, M147, L119 and L109. It is also in close proximity to the sulfur group of acetyl-CoA, which seems to indicate a role for V111 in positioning of acetyl-CoA. A glycine in this position will not cause any steric clashes, but loss of the more bulky hydrophobic side chain of valine may possibly cause structural alterations affecting protein stability or AcCoA binding [McTiernan 2018]
Function in Homo sapiens: physiological function (the NAA10-NAA15 (NatA) protein complex is an N-terminal acetyltransferase responsible for acetylating about of eukaryotic proteins) [McTiernan 2018]; malfunction (NAA10 germline variants are found in patients with the X-linked lethal Ogden syndrome, and in other familial or de novo cases with variable degrees of developmental delay, intellectual disability (ID) and cardiac anomalies. A R83H missense variant in NAA10 is detected by whole exome sequencing in two unrelated boys with intellectual disability, developmental delay, ADHD like behaviour, very limited speech and cardiac abnormalities. Phenotypes, overview. Mutant NAA10-R83H has a reduced monomeric catalytic activity, likely due to impaired enzyme-acetyl-CoA binding) [Ree 2019]; structure comparison, wild-type NAA10 and mutant NAA10-R83H from the human NatA complex (PDB ID 6C9M) are compared with the structure of NAA10 from the Schizosaccharomyces pombe NatA complex (PDB ID 4KVM) [Ree 2019]; physiological function (N-terminal acetylation is a common protein modification in human cells and is catalysed by N-terminal acetyltransferases (NATs), mostly cotranslationally. The NAA10-NAA15 (NatA) protein complex is the major NAT, responsible for acetylating about 40% of human protein. Naa15 is the NatA auxiliary subunit) [Ree 2019]; malfunction (knockdown and overexpression of Naa10p in osteosarcoma cells respectively leads to decreased and increased cell migratory/invasive abilities. Re-expression of Naa10p, but not of an enzymatically inactive mutant, relieves suppression of the invasive ability in vitro and metastasis in vivo imposed by Naa10p-knockdown. The matrix metalloproteinase (MMP)-2 is responsible for the Naa10p-induced invasive phenotype) [Chien 2018]; physiological function (N-alpha-acetyltransferase 10 protein (Naa10p) mediates N-terminal acetylation of nascent proteins. It promotes metastasis by stabilizing matrix metalloproteinase-2 protein in human osteosarcomas via its N-terminal acetylation activity. Oncogenic role of Naa10p, overview. Higher NAA10 transcripts are observed in metastatic osteosarcoma tissues compared to non-metastatic tissues and are also correlated with a worse prognosis of patients. Naa10p is directly associated with MMP-2 protein through its acetyltransferase domain and maintains MMP-2 protein stability via NatA complex activity. MMP-2 expression levels are also significantly correlated with Naa10p levels in osteosarcoma tissues. Function of Naa10p in the regulation of cell invasiveness by preventing MMP-2 protein degradation that is crucial during osteosarcoma metastasis. Naa10p promotes migratory/invasive abilities of osteosarcoma cells, it regulates cell invasion of the osteosarcoma cell lines) [Chien 2018]
Function in Homo sapiens: malfunction (several X-linked NAA10 variants have been associated with genetic disorders. A NAA10 variant I72T with impaired acetyltransferase activity causes developmental delay, intellectual disability, and hypertrophic cardiomyopathy. Genotype-phenotype correlations for NAA10 variants, overview) [BRENDA reference 756642]; physiological function (the NAA10-NAA15 complex (NatA) is an N-terminal acetyltransferase that catalyzes N-terminal acetylation of about 40% of all human proteins. N-terminal acetylation has several different roles in the cell, including altering protein stability and degradation, protein localization and protein-protein interactions) [BRENDA reference 756642]; malfunction (inactive Naa10 mutant S37Pw shows a phenotype with perinatal lethal disorder, hypotonia, global developmental delay, cryptorchidism, cardiac arrhythmias, skin laxity, dysmorphic features, hernias, and large fontanels. Naa10 mutant Y43S shows a phenotype with intellectual disability, facial dysmorphism, scoliosis, and long QT. Mutant R83C shows a phenootype with hypotonia, global developmental delay, dysmorphic features, autism spectrum disorder, epileptic encephalopathy, extrapyramidal signs, hypertension with left ventricular hypertrophy, thin corpus callosum, and progressive white matter loss. Mutations V107F and R116W cause phenotypes with severe global developmental delay with postnatal growth, skeletal anomalies, truncal hypotonia with hypertonia of the extremities, minor facial features, and behavioral anomalies. Mutation of residue F128 causes moderate to severe intellectually disability, feeding difficulties, eye anomalies, hypotonia, and developmental delay) [Lee 2018]; physiological function (importance of NAA10 catalytic activity in human development. The potential role of NAA10 varies depending on transcriptional levels in different tissues and embryonic stages during development) [Lee 2018]; malfunction (inhibition of hARD1/NAA10 autoacetylation by K136R mutation induces the drop of KAT activity, but not NAT activity) [Vo 2020]; malfunction (oligomerization results in the loss of KAT activity) [Vo 2020]; the NAT activity is highest for the monomeric enzyme, about 2fold higher compared to the oligomeric enzyme and about 20% higher compared to the dimeric enzyme [Vo 2020]; physiological function (arrest defective 1 (ARD1), also known as N(alpha)-acetyltransferase 10 (NAA10) is originally identified as an N-terminal acetyltransferase (NAT) that catalyzes the acetylation of N-termini of newly synthesized peptides. Mammalian ARD1/NAA10 also plays a role as lysine acetyltransferase (KAT) that posttranslationally acetylates internal lysine residues of proteins. ARD1/NAA10 is the only enzyme with both NAT (EC 2.3.1.255) and KAT (EC 2.3.1.48) activities. NATs acetylate N-terminal residues of newly synthesized proteins from ribosomes in an irreversible manner. N-terminal acetylation is known to be closely related to protein stability, interaction, and localization. lysine acetylation catalyzed by KATs is reversibly regulated by lysine deacetyltransferases (KDACs) that remove acetyl groups from lysine residues in proteins. While acetylation neutralizes the positive charge on lysine residues, deacetylation recovers it, thereby causing a change in electronic and conformational properties of proteins. Acetylation and deacetylation of lysine residues serve as the switches that turn-on and turn-off the cellular signal pathways and regulate diverse biological events. Any unbalance between lysine acetylation and deacetylation results in the improper regulation of biological processes and may cause various types of human diseases such as cancer and neurodegeneration) [Vo 2020]
Function in Homo sapiens: physiological function (N-terminal acetylation catalyzed by NATs is one of the most common protein modifications in eukaryotes, affecting about 80% human proteins. In general, NATs acetylate N-terminal residues of newly synthesized proteins from ribosomes in an irreversible manner. N-terminal acetylation is known to be closely related to protein stability, interaction, and localization. Human ARD1/NAA10 expanded its' role to lysine acetyltransferase (KAT) that post-translationally acetylates internal lysine residues of proteins. Size-exclusion analysis reveals that most recombinant hARD1/NAA10 forms oligomers While oligomeric recombinant hARD1/NAA10 loses its ability for lysine acetylation, its monomeric form clearly exhibited lysine acetylation activity in vitro. In contrast to N-terminal acetylation, lysine acetylation catalyzed by KATs is reversibly regulated by lysine deacetyltransferases (KDACs) that remove acetyl groups from lysine residues in protein. hARD1 regulates a wide range of cellular functions, including cell cycle, apoptosis, migration, stress response, and differentiation. NAT and KAT activity might be independently regulated, relying on the interaction partners) [Vo 2020]; malfunction (HYPK is a negative regulator for hNatA acetylation activity) [Deng 2020]; physiological function (hNatA significantly enhances the catalytic efficiency of hNatE (EC 2.3.1.258). The hNatE complex comprises subunits Naa10 and Naa15 (NatA) and Naa50. HYPK binding to hNatE largely nullifies this effect) [Deng 2020]; malfunction (measuring the different time points of gene expression upon Naa10 siRNA treatment, NTN1 and its receptor UNC5B are found to be the most dramatically overexpressed among the genes involved in morphogenesis. Analysis of upregulated genes in Naa10 stably knocked down H1299 cell line, overview) [Xu 2016]; physiological function (N-alpha-acetyltransferase 10 (Naa10) is the catalytic subunit of N-acetyltransferase A (NatA), it catalyzes N-alpha-acetylation, epsilon-acetylation, as well as autoacetylation. The alpha (N-terminal) acetyltransferase functions as a major modulator of cell growth and differentiation. Potential function of Naa10 in cell morphogenesis. Negative regulation of Naa10 towards NTN1 and its receptor UNC5B are detected upon treatment of all-trans retinoid acid, used to induce morphological differentiation. UNC-5 Homolog B (UNC5b), a dependence receptor of netrin-1, plays an essential role in mediating the repulsive effect of axonal migration and blood vessel formation through association with its ligand netrin-1 (NTN1). In addition, UNC5B has also been indicated as a putative tumor suppressor gene in numerous cancers) [Xu 2016]
Function in Homo sapiens: evolution (there are seven known NAT types (NatA through NatG), each composed of one or more specific subunits and having specific substrates defined by the very first amino acid residue (serine, alanine, etc.)) [Lyon 2019]; metabolism (the enzyme is involved in the co-translational N-terminal protein modification process, overview) [Lyon 2019]; the NatA enzyme complex is composed of the subunits Naa10 and Naa15. ScNaa15 has a high degree of structural conservation with SpNaa15 and hNaa15 structures [Lyon 2019]; physiological function (N-terminal acetylation (NTA) is among the most widespread co-translational modifications found in eukaryotic proteins. NTA is carried out by N-terminal acetyltransferases (NATs), which catalyze the transfer of an acetyl moiety from acetyl coenzyme A to the N-terminal amino group of the nascent polypeptides as they emerge from the ribosome. NTA is estimated to affect up to 90% of human proteins and influences their folding, localization, complex formation, and degradation, along with a variety of cellular functions ranging from apoptosis to gene regulation. NTA is an irreversible protein modification) [Lyon 2019]; malfunction (variants c.1009_1012delGAAA, p.Glu337Arg*5 and c.79A>G, p.R27G are associated with pediatric hypertrophic cardiomyopathy. c.1009_1012delGAAA, p.Glu337Arg*5 results in a frameshift in the transcript followed by a premature stop codon five amino acids downstream. c.79A>G, p.R27G is a missense mutation) [Medne 2021]; malfunction (variants c.303C>A and c.303C>G p.(N101K) in subunit NAA10 have been identified in two girls with developmental delay, who also display hemihypertrophy. NAA10 p.(N101K) is completely impaired in its ability to bind NAA15 and to form an enzymatically active NatA complex. The integrity of NAA10 p.(N101K) as a monomeric acetyltransferase is intact) [McTiernan 2021]; malfunction (variant c.16G>C p.(A6P) has been identified in a male with intelectual disability and hypertrophic cardiomyopathy. Variant c.235C>T p.(R79C) has been identified in several male family members with intelectual disability.Variant c.386A>C p.(Q129P) has been identified in a female with contractures at the major joints, spasticity, and dysconjugate gaze. Variant c.469G>A p.(E157K) has been identified in a baby girl with cerebellar vermian hypoplasia with cystic dilatation of the 4th ventricle, a left pneumothorax and a heart murmur. Variant c.384T>G p.(F128L) has been identified in a boy with mixed specific developmental disorder) [McTiernan 2022]
Function in Homo sapiens: physiological function (knockdown to near complete depletion of NAA10 and NAA15 expression results in lowered N-terminal acetylation of over 25% out of all putative NatA targets identified, an up to 10fold increase. The knockdown affects translation, lipid metabolism and regulation of cyclin-dependent protein kinase activity. A lowered expression of ribosomal proteins and proteins constituting the eukaryotic 48S preinitiation complex is observed. NatA N-terminal acetylation deficiency may directly impact protein stability of knockdown affected targets) [Van Damme 2021]
Expression in Homo sapiens: up-regulated (the expression of Naa10 increases during neuronal dendritic development of cerebellar Purkinje cells) [Doerfel 2015]
Localisation in Homo sapiens: ribosome [Arnesen 2009, Myklebust 2015]; cytosol [Arnesen 2010, Lyon 2019]; ribosome (the HYPK-hNatA interaction may occur at the ribosome, active translation is not obligatory for the interaction to occur. Thus, HYPK stably associates with hNatA, common binding to the ribosomes) [Arnesen 2010]; nucleus [Seo 2015, Doerfel 2015]; cytoplasm [Doerfel 2015]; ribosome (near to) [Lyon 2019]
Source tissue in Homo sapiens: 8305C cell [Arnesen 2009]; A-431 cell [Arnesen 2009]; ARO cell [Arnesen 2009]; B-CPAP cell [Arnesen 2009]; BHT-101 cell [Arnesen 2009]; CAL-62 cell [Arnesen 2009]; CGTH-W1 cell [Arnesen 2009]; GaMG cell [Arnesen 2009]; HCT-116 cell [Arnesen 2009]; HEK-293 cell [Arnesen 2009, Arnesen 2010]; HeLa cell [Arnesen 2009, Arnesen 2010, Seo 2015, Kim 2006, Doerfel 2015, McTiernan 2018, BRENDA reference 756642]; Hep-G2 cell [Arnesen 2009]; MCF-7 cell [Arnesen 2009]; NCI-H1299 cell [Arnesen 2009, Xu 2016]; NPA cell [Arnesen 2009]; Nthy-ori 3-1 cell [Arnesen 2009]; ONCO-DG1 cell [Arnesen 2009]; SK-MEL-2 cell [Arnesen 2009]; SK-N-MC cell [Arnesen 2009]; TAD-2 cell [Arnesen 2009]; thyroid gland [Arnesen 2009]; H-1299 cell [Kim 2006]; HT-1080 cell [Kim 2006, Doerfel 2015]; lung cancer cell [Arnesen 2008]; U2OS cell [Doerfel 2015]; 143-B cell [Chien 2018]; bone [Chien 2018]; HOS cell [Chien 2018]; MG-63 cell [Chien 2018]; MNNG/HOS cell [Chien 2018]; enzyme levels in different osteosarcoma cell lines, overview [Chien 2018]; osteoblast (located around new bone surfaces) [Chien 2018]; osteosarcoma cell (higher NAA10 transcripts in metastatic osteosarcoma tissues compared to non-metastatic tissues. MMP-2 expression levels are also significantly correlated with Naa10p levels in osteosarcoma tissues) [Chien 2018]; SAOS-2 cell [Chien 2018]; U2-OS cell [Chien 2018]; colon [Lee 2018]; kidney [Lee 2018]; liver [Lee 2018]; lung [Lee 2018]; tissue-specific expression of Naa10 during different developmental stages in humans [Lee 2018]; occipital lobe [Lee 2018]; parietal lobe [Lee 2018]; skin [Lee 2018]; spinal cord [Lee 2018]; tongue [Lee 2018]; uterus [Lee 2018]
Post-translational modification in Homo sapiens: acetylation (hARD1/NAA10 undergoes autoacetylation at residue K136, which is critical to stimulate its lysine acetyltransferase (KAT) activity. Recombinant hARD1 has the tendency to lose its lysine acetylation activity in vitro. The autoacetylation is not required for NAT activity of ARD1/Naa10) [Vo 2020]; acetylation (hARD1/NAA10 undergoes autoacetylation, which is critical to stimulate its KAT activity. In vitro, the autoacetylation activity of purified hARD1 fails to last long) [Vo 2020]
Variants in Homo sapiens: S37P (the mutation is the cause of Ogden Syndrome) [Myklebust 2015]; V111G (a naturally occuring 332 T > G missense mutant, the mutant Naa10 has a reduced stability and 85% reduced monomeric catalytic activity, while catalytic NatA function remains unaltered. NAA10-V111G has a reduced stability compared to wild-type NAA10, and in vitro acetylation assays reveal a reduced enzymatic activity of monomeric NAA10-V111G but not for NAA10-V111G in complex with NAA15 (NatA enzymatic activity). A glycine in position 111 instead of valine will not cause any steric clashes, but loss of the more bulky hydrophobic side chain of valine may possibly cause structural alterations affecting protein stability or acetyl-CoA binding) [McTiernan 2018]; R83H (naturally occuring c.248G > A missense mutation, reduced enzymatic activity of monomeric NAA10-R83H. This variant is modelled to have an altered charge density in the acetyl-CoA binding region of NAA10) [Ree 2019]; knockdown of Naa10p by shRNAs, knockdown efficiencies, overview. Generation of truncated Naa10p mutants [Chien 2018]; I72T (a naturally occuring mutation NAA10 c.215T>C, the mutant phenotype shows a milder phenotypic spectrum in comparison to most of the previously described patients with NAA10 variants. The three boys have development delay, intellectual disability, and cardiac abnormalities as overlapping phenotypes. NAA10 Ile72Thr protein is destabilized, while binding to NAA15 most likely is intact. The NatA activity of NAA10 Ile72Thr appears normal while its monomeric activity is decreased. Genotype-phenotype correlations for NAA10 variants, overview) [BRENDA reference 756642]; F128I (site-directed mutagenesis, the mutation leads an altered structure and reduced stability, and a dramatic recuction of Nt catalytic activity compared to wild-type) [Lee 2018]; F128L (site-directed mutagenesis, the mutation leads an altered structure and reduced stability, and a dramatic recuction of Nt catalytic activity compared to wild-type) [Lee 2018]; R116W (site-directed mutagenesis, the mutation leads to a reduction in catalytic activity for the peptide substrates EEEI and SESS by 15% compared to wild-type) [Lee 2018]; R83C (site-directed mutagenesis, the mutation interferes with acetyl-CoA binding and leads to a 60% reduction in Nt-catalytic activity compared to wild-type) [Lee 2018]; S37P (site-directed mutagenesis, the mutant Naa10 protein shows reduced catalytic activity for EEEI, DDDI, and SESS peptide substrates, and inability to combine with Naa15. The mutant hNaa10 S37P recombinantly expressed in a NatA-defective Saccharomyces cerevisiae strain lacks a proper complex formation with hNaa15 and is reduced in in vitro catalytic activity) [Lee 2018]
Variants in Homo sapiens: V107F (site-directed mutagenesis, the mutation leads to a reduction in catalytic activity for the peptide substrates EEEI and SESS by 95% compared to wild-type) [Lee 2018]; Y43S (site-directed mutagenesis, the mutant is catalytically impaired in vitro, with approximately an 85% reduction in Nt-catalytic activity for peptide substrates EEEI, DDDI, and SESS) [Lee 2018]; K136R (site-directed mutagenesis, that lacks autoacetylation, the mutant shows wild-type NAT activity) [Vo 2020]; K136R (site-directed mutagenesis, the non-acetylated K136R mutant shows N-terminal acetyltransferase capacity as strongly as the hARD1/NAA10 wild-type, but fails to acetylate itself) [Vo 2020]; R82A/Y122F (site-directed mutagenesis, the mutant shows highly reduced NAT activity compared to wild-type) [Vo 2020]; R82A/Y122F (the acetyltransferase dead DN mutant of hARD1/NAA10 almost loses its NAT activity and fails to acetylate itself. The DN mutant includes two mutations R82A and Y122F, which inhibit the binding of acetyl-CoA to hARD1/NAA10 and consequently suppresses its acetyltransferase activity) [Vo 2020]; L814P (site-directed mutagenesis, the hNAA15 mutant is defective for HYPK inhibition and reduces hNatA thermostability, hNAA10 binding is not affected. The hNAA15-L814P-V5 hNatA complex shows an increased catalytic activity compared to wild-type hNatA) [Deng 2020]; T406Y (site-directed mutagenesis, the hNAA15-T406Y-V5 hNatA mutant complex displays a decreased catalytic activity toward the hNatA substrate SESS compared to wild-type hNatA. the hNAA15 mutant can disassociate hNAA50 from hNatA in vitro, hNAA10 binding is not affected) [Deng 2020]; construction of Naa10 stably knocked down H1299 cell line H1299-shNaa10, cDNA microarray analysis [Xu 2016]; variants c.1009_1012delGAAA, p.Glu337Arg*5 and c.79A>G, p.R27G are associated with pediatric hypertrophic cardiomyopathy. c.1009_1012delGAAA, p.Glu337Arg*5 results in a frameshift in the transcript followed by a premature stop codon five amino acids downstream. c.79A>G, p.R27G is a missense mutation [Medne 2021]; variant c.303C>A in subunit NAA10 has been identified in a girl with developmental delay, who also displays hemihypertrophy. c.303C>A protein is completely impaired in its ability to bind NAA15 and to form an enzymatically active NatA complex [McTiernan 2021]; N101K (variant in subunit NAA10, identified in a girl with developmental delay, who also displays hemihypertrophy. The integrity of NAA10 N101K as a monomeric acetyltransferase is intact) [McTiernan 2021]

References:
[Arnesen 2009] Arnesen, T.; Gromyko, D.; Kagabo, D.; Betts, M.; Starheim, K.; Varhaug, J.; Anderson, D.; Lillehaug, J. A novel human NatA Nα-terminal acetyltransferase complex: HNaa16p-hNaa10p (hNat2-hArd1) (2009), BMC Biochem., 10, 15.
[Arnesen 2010] Arnesen, T.; Starheim, K.K.; Van Damme, P.; Evjenth, R.; Dinh, H.; Betts, M.J.; Ryningen, A.; Vandekerckhove, J.; Gevaert, K.; Anderson, D. The chaperone-like protein HYPK acts together with NatA in cotranslational N-terminal acetylation and prevention of Huntingtin aggregation (2010), Mol. Cell. Biol., 30, 1898-1909.
[Seo 2015] Seo, J.H.; Park, J.H.; Lee, E.J.; Kim, K.W. Different subcellular localizations and functions of human ARD1 variants (2015), Int. J. Oncol., 46, 701-707.
[Magin 2016] Magin, R.S.; March, Z.M.; Marmorstein, R. The N-terminal acetyltransferase Naa10/ARD1 does not acetylate lysine residues (2016), J. Biol. Chem., 291, 5270-5277.
[Kim 2006] Kim, S.H.; Park, J.A.; Kim, J.H.; Lee, J.W.; Seo, J.H.; Jung, B.K.; Chun, K.H.; Jeong, J.W.; Bae, M.K.; Kim, K.W. Characterization of ARD1 variants in mammalian cells (2006), Biochem. Biophys. Res. Commun., 340, 422-427.
[Arnesen 2008] Arnesen, T.; Thompson, P.R.; Varhaug, J.E.; Lillehaug, J.R. The protein acetyltransferase ARD1: a novel cancer drug target? (2008), Curr. Cancer Drug Targets, 8, 545-553.
[Doerfel 2015] Doerfel, M.J.; Lyon, G.J. The biological functions of Naa10 - From amino-terminal acetylation to human disease (2015), Gene, 567, 103-131.
[Myklebust 2015] Myklebust, L.; Stove, S.; Arnesen, T. Naa10 in development and disease (2015), Oncotarget, 6, 34041-34042.
[McTiernan 2018] McTiernan, N.; Stoeve, S.I.; Aukrust, I.; Marli, M.T.; Myklebust, L.M.; Houge, G.; Arnesen, T. NAA10 dysfunction with normal NatA-complex activity in a girl with non-syndromic ID and a de novo NAA10 p.(V111G) variant - a case report (2018), BMC Med. genet., 19, 47 .
[Ree 2019] Ree, R.; Geithus, A.S.; Toerring, P.M.; Soerensen, K.P.; Damkjaer, M.; Damkjaer, M.; Lynch, S.A.; Arnesen, T. A novel NAA10 p.(R83H) variant with impaired acetyltransferase activity identified in two boys with ID and microcephaly (2019), BMC Med. Genet., 20, 101 .
[Chien 2018] Chien, M.H.; Lee, W.J.; Yang, Y.C.; Tan, P.; Pan, K.F.; Liu, Y.C.; Tsai, H.C.; Hsu, C.H.; Wen, Y.C.; Hsiao, M.; Hua, K.T. N-alpha-acetyltransferase 10 protein promotes metastasis by stabilizing matrix metalloproteinase-2 protein in human osteosarcomas (2018), Cancer Lett., 433, 86-98.
[BRENDA reference 756642] BRENDA reference 756642 
[Lee 2018] Lee, M.N.; Kweon, H.Y.; Oh, G.T. N-alpha-acetyltransferase 10 (NAA10) in development the role of NAA10 (2018), Exp. Mol. Med., 50, 1-11 .
[Vo 2020] Vo, T.T.L.; Park, J.H.; Lee, E.J.; Nguyen, Y.T.K.; Han, B.W.; Nguyen, H.T.T.; Mun, K.C.; Ha, E.; Kwon, T.K.; Kim, K.W.; Jeong, C.H.; Seo, J.H. Characterization of lysine acetyltransferase activity of recombinant human ARD1/NAA10 (2020), Molecules, 25, 588 .
[Deng 2020] Deng, S.; McTiernan, N.; Wei, X.; Arnesen, T.; Marmorstein, R. Molecular basis for N-terminal acetylation by human NatE and its modulation by HYPK (2020), Nat. Commun., 11, 818 .
[Xu 2016] Xu, H.; Han, Y.; Liu, B.; Li, R. Unc-5 homolog B (UNC5B) is one of the key downstream targets of N-alpha-acetyltransferase 10 (Naa10) (2016), Sci. Rep., 6, 38508 .
[Lyon 2019] Lyon, G. From molecular understanding to organismal biology of N-terminal acetyltransferases (2019), Structure, 27, 1053-1055 .
[Medne 2021] Medne, L.; Ahrens-Nicklas, R.C. Variants in NAA15 cause pediatric hypertrophic cardiomyopathy (2021), Am. J. Med. Genet. A, 185, 228-233.
[McTiernan 2021] McTiernan, N.; Gill, H.; Prada, C.E.; Pachajoa, H.; Lores, J.; Lores, J.; Arnesen, T. NAA10 p.(N101K) disrupts N-terminal acetyltransferase complex NatA and is associated with developmental delay and hemihypertrophy (2021), Eur. J. Hum. Genet., 29, 280-288.
[McTiernan 2022] McTiernan, N.; Tranebjaerg, L.; Bjrheim, A.S.; Hogue, J.S.; Wilson, W.G.; Schmidt, B.; Boerrigter, M.M.; Nybo, M.L.; Smeland, M.F.; Tuemer, Z.; Arnesen, T. Biochemical analysis of novel NAA10 variants suggests distinct pathogenic mechanisms involving impaired protein N-terminal acetylation (2022), Hum. Genet., 141, 1355-1369.
[Van Damme 2021] Van Damme, P. Charting the N-terminal acetylome A comprehensive map of human NatA substrates (2021), Int. J. Mol. Sci., 22, 10692.